# Hsd3b1, hydroxy-delta-5-steroid dehydrogenase, 3 beta- and steroid delta-isomerase 1 (Mus musculus)

Lipid-related gene in the LIPID MAPS Proteome Database (LMP000742). Gene ID 15492. UniProt P24815.

Synonyms: D3Ertd383e
Alternate names: 3 beta-hydroxysteroid dehydrogenase/Delta 5-->4-isomerase type 1; 3-beta-HSD I; hydroxysteroid dehydrogenase-1, delta<5>-3-beta; 3 beta-hydroxysteroid dehydrogenase/Delta 5-->4-isomerase type I
Map Location: 3 F2.2 3 42.89 cM
EC Number: 1.1.1.145
Catalytic Activity: A 3-beta-hydroxy-Delta(5)-steroid + NAD(+) = a 3-oxo-Delta(5)-steroid + NADH.
Catalytic Activity: A 3-oxo-Delta(5)-steroid = a 3-oxo-Delta(4)- steroid.
Function: 3-beta-HSD is a bifunctional enzyme, that catalyzes the oxidative conversion of Delta(5)-ene-3-beta-hydroxy steroid, and the oxidative conversion of ketosteroids. The 3-beta-HSD enzymatic system plays a crucial role in the biosynthesis of all classes of hormonal steroids.
Pathway: Lipid metabolism; steroid biosynthesis.
Similarity: Belongs to the 3-beta-HSD family. {ECO:0000305}.
Subcellular Location: Endoplasmic reticulum membrane; Single-pass membrane protein. Mitochondrion membrane; Single-pass membrane protein.
Tissue Specificity: Steroidogenic tissues (includes testes, ovaries and adrenal glands).
KEGG pathways: Ovarian steroidogenesis; Steroid hormone biosynthesis
GO function: 3-beta-hydroxy-delta5-steroid dehydrogenase activity (IEA); steroid delta-isomerase activity (IEA)
GO process: steroid biosynthetic process (IEA)
GO component: endoplasmic reticulum (IEA); integral component of membrane (IEA); mitochondrion (IDA)
Domains: 3-beta hydroxysteroid dehydrogenase/isomerase; NAD(P)-binding domain